Category: Familial Juvenile Parkinsonism
Organism: Homo sapiens
Source: DisGeNet, disease

Members (27):
ALDH1A1, ALDH1A2, ATP13A2, ATP1A3, DCTN1, DDC, DRD2, GBA1, GDNF, GSR, HTRA2, LRRK2, MAPT, NGF, PARK7, PARP1, PDYN, PINK1, POLG, PRKCD, PRKN, PRKRA, PRL, SLC18A2, SLC30A10, SNCA, TH